Organism: Schizosaccharomyces pombe (strain 972 / ATCC 24843) (Fission yeast)

Sub-pathway: (R)-mevalonate from acetyl-CoA
Step 1 of 3: Acetyl-CoA acetyltransferase, gene erg10, UniProt Q9UQW6, EC 2.3.1.9
  2 acetyl-CoA => acetoacetyl-CoA + CoA [RHEA:21036]
  Location: Cytoplasm
  Evidence for the pathway: by similarity
Step 2 of 3: Hydroxymethylglutaryl-CoA synthase, gene hcs1, UniProt P54874, EC 2.3.3.10
  acetoacetyl-CoA + acetyl-CoA + H2O => (3S)-3-hydroxy-3-methylglutaryl-CoA + CoA + H(+) [RHEA:10188] PMID:8750242
  Function: Hydroxymethylglutaryl-CoA synthase; part of the first module of ergosterol biosynthesis pathway that includes the early steps of the pathway, conserved across all eukaryotes, and which results in the formation of mevalonate from acetyl-coenzyme A (acetyl-CoA) (PubMed:8750242). Hcs1 condenses acetyl-CoA with acetoacetyl-CoA to form hydroxymethylglutaryl-CoA (HMG-CoA) (PubMed:8750242). The first module starts with the action of the cytosolic acetyl-CoA acetyltransferase eg10 that catalyzes the formation of acetoacetyl-CoA. The hydroxymethylglutaryl-CoA synthases erg13 then condenses acetyl-CoA with acetoacetyl-CoA to form HMG-CoA. The rate-limiting step of the early module is the reduction to mevalonate by the 3-hydroxy-3-methylglutaryl-coenzyme A (HMG-CoA) reductases hcs1 (Probable).
  Evidence for the pathway: experimental (PMID:8750242)
Step 3 of 3: 3-hydroxy-3-methylglutaryl-coenzyme A reductase, gene hmg1, UniProt Q10283, EC 1.1.1.34
  (3S)-3-hydroxy-3-methylglutaryl-CoA + 2 NADPH + 2 H(+) => (R)-mevalonate + 2 NADP(+) + CoA [RHEA:15989] PMID:8896278
  Location: Endoplasmic reticulum membrane; Multi-pass membrane protein. Nucleus envelope
  Function: Part of the first module of ergosterol biosynthesis pathway that includes the early steps of the pathway, conserved across all eukaryotes, and which results in the formation of mevalonate from acetyl-coenzyme A (acetyl-CoA) (PubMed:19486165, PubMed:8896278). Hmg1 catalyzes the reduction of hydroxymethylglutaryl-CoA (HMG-CoA) to mevalonate (PubMed:19486165, PubMed:8896278). The first module starts with the action of the cytosolic acetyl-CoA acetyltransferase eg10 that catalyzes the formation of acetoacetyl-CoA. The hydroxymethylglutaryl-CoA synthases erg13 then condenses acetyl-CoA with acetoacetyl-CoA to form HMG-CoA. The rate-limiting step of the early module is the reduction to mevalonate by the 3-hydroxy-3-methylglutaryl-coenzyme A (HMG-CoA) reductases hcs1 (Probable).
  Evidence for the pathway: curator inference (PMID:8896278)

Pathway: (R)-mevalonate biosynthesis (metabolic intermediate biosynthesis) in Schizosaccharomyces pombe (strain 972 / ATCC 24843) (Fission yeast).
